Relations of Homo sapiens OR10AC1 in Comparative Toxicogenomics Database, through Pathway Commons

OR10AC1 is affected by FR900359 [PMID 37730182]; sodium arsenite [PMID 29301061].